Pathway figure: Physiological and Molecular Approaches for Developing Thermotolerance in Vegetable Crops: A Growth, Yield and Sustenance Perspective
Paper: Physiological and Molecular Approaches for Developing Thermotolerance in Vegetable Crops: A Growth, Yield and Sustenance Perspective. Shikha Chaudhary, et al. Front Plant Sci. 2022;13:878498. PMC9274134, F4
Automatic matches of the figure's words to Homo sapiens gene names (unchecked): HSF4

Caption: Cross talk between HSPs and redox reaction: -Heat stress imposes damages to plant like increased membrane fluidity, unfolding of proteins, ROS production and dissociation of HSP70/90-HsfA1 complex. To endure HS, Plants activate various mechanisms to preserve their adaptation. First such mechanism is the activation of cyclic nucleotide gated calcium (CNGC) channels that result in the movement of Ca2+ions in to cytoplasm and bind with Calmodulin Protein (CaM3) forming the Ca2+-CaM3 complex and help in the activation of Heat shock factors (HSFs). Second mechanism involves Phosphoinositol signaling pathway that also lead to the influx of more Ca2+in to the cytoplasm and merge with Ca2+-CaM3 pathway. Another mechanism during HS is the activation of ROS signaling network by Respiratory Burst Oxidase Homolog D (RBOHD) that produce O2− which is converted in to H2O2 that is involved in the induction of HSFs activation. ROS like H2O2 also activate the HSFs complex through mitogen activated protein kinase (MAPK). On activation, HSFs move to the nucleus and activate HSE and HSP target genes. HS also lead to the dissociation, of HSP70/90-HsfA1 complex; on dissociation HsfA1 undergoes trimerization that further activates the HSFs complex in the cytosol and Heat shock element (HSE) in the nucleus. Their activation has many positive effects on the cellular metabolism like transcriptional regulation, activation of antioxidant system and multi chaperone network (HSP60, HSP70, HSP90, HSP100, and sHSP) that may lower down the ROS levels in the cell and help in achieving thermotolerance.
